Detection of mechanical stimulus enabled by stx4 Drer
Organism: Danio rerio
Type: Gene Ontology causal activity model
Gene products: stx4

Activities:
1. activity of stx4 [PMID 36355422]
   is causally upstream of or within detection of mechanical stimulus [PMID 36355422]
2. activity of stx4 [PMID 36355422]
   is causally upstream of or within response to auditory stimulus [PMID 36355422]
3. activity of stx4 [PMID 36355422]
   is causally upstream of or within startle response [PMID 36355422]
Other statements:
- detection of mechanical stimulus
- molecular_function
- response to auditory stimulus
- startle response
- stx4